A glycan

## Properties
  Mass: 504.4
  Composition: (Gal)2 (Glc)1

This glycan is (Gal)2 (Glc)1.
KEGG glycan G08998

## Cross-references
  CCSD
  GlyTouCan: G83042PP
  JCGGDB: JCGG-STR014405
